EC 1.1.3.28: nucleoside oxidase (BRENDA)

Protein:
- Stenotrophomonas maltophilia, Stenotrophomonas maltophilia LB-86 [Hoshino 1989, Isono 1989a, Isono 1989b, Isono 1989c]

Natural substrates and products:
- inosine + O2 -> 9-riburonosylhypoxanthine + H2O; Stenotrophomonas maltophilia, Stenotrophomonas maltophilia LB-86 [Hoshino 1989]
- inosine + O2 -> 9-riburonosylhypoxanthine + H2O (catalysing the oxidation via inosine-5'-aldehyde); Stenotrophomonas maltophilia, Stenotrophomonas maltophilia LB-86 [Isono 1989b]
- inosine + O2 -> 9-riburonosylhypoxanthine + H2O (oxidation of various nucleosides, but no oxidation of nucleotides, bases and ribose); Stenotrophomonas maltophilia [Isono 1989a]

Substrates and products:
- 2'-deoxyadenosine + O2 -> 9-(2-deoxy-beta-D-erythro-pentofuranuronosyl)-9H-purin-6-amine + H2O (81.4% of the activity compared to inosine); Stenotrophomonas maltophilia [Isono 1989a]
- adenosine + O2 -> 9-riburonosyladenine + H2O (97.3% of the activity compared to inosine); Stenotrophomonas maltophilia, Stenotrophomonas maltophilia LB-86 [Isono 1989a]
- cytidine + O2 -> 1-riburonosylcytosine + H2O (77.3% of the activity compared to inosine); Stenotrophomonas maltophilia, Stenotrophomonas maltophilia LB-86 [Isono 1989a]
- deoxycytidine + O2 -> 1-riburonosylcytosine + H2O (77.3% of the activity compared to inosine); Stenotrophomonas maltophilia [Isono 1989a]
- deoxyguanosine + O2 -> 9-riburonosyldeoxyguanine + H2O (92.3% of the activity compared to inosine); Stenotrophomonas maltophilia [Isono 1989a]
- deoxyinosine + O2 -> 9-riburonosyldeoxyhypoxanthine + H2O (80.7% of the activity compared to inosine); Stenotrophomonas maltophilia [Isono 1989a]
- guanosine + O2 -> 9-riburonosylguanine + H2O (121% of the activity compared to inosine); Stenotrophomonas maltophilia, Stenotrophomonas maltophilia LB-86 [Isono 1989a]
- hydroquinone + inosine + O2 -> p-quinone + 9-riburonosylhypoxanthine + H2O (oxidation of hydroquinone only in the presence of nucleosides, laccase-like activity, 2 times more O2 consumed if hydroquinone is added in a large excess over inosine; product: 2:1-ratio of p-quinone to 9-riburonosylhypoxanthine); Stenotrophomonas maltophilia, Stenotrophomonas maltophilia LB-86 [Isono 1989c]
- thymidine + O2 -> 1-riburonosylthymine + H2O (55.8% of the activity compared to inosine); Stenotrophomonas maltophilia [Isono 1989a]
- uridine + O2 -> 1-riburonosyluracil + H2O; Stenotrophomonas maltophilia, Stenotrophomonas maltophilia LB-86 [Isono 1989a]
- xanthosine + O2 -> 9-riburonosylxanthine + H2O (best substrate tested, 125% of the activity compared to inosine); Stenotrophomonas maltophilia, Stenotrophomonas maltophilia LB-86 [Isono 1989a]

Cofactors:
- FAD (1 FAD covalently bound to the alpha subunit); Stenotrophomonas maltophilia [Isono 1989a]

Metals and ions:
- Fe2+ (2 g non-heme iron per mol of enzyme, contains also a heme component); Stenotrophomonas maltophilia [Isono 1989a]

Inhibitors (-):
- HgCl2 (30.8% inhibition at 1 mM); Stenotrophomonas maltophilia [Isono 1989a]
- KCN (65.2% inhibition at 1 mM, complete inhibition at 10 mM); Stenotrophomonas maltophilia [Isono 1989a]
- N-bromosuccinimide (complete inhibition at 1 mM); Stenotrophomonas maltophilia [Isono 1989a]
- NaN3 (18.5% inhibition at 1 mM); Stenotrophomonas maltophilia [Isono 1989a]
- Pb(CH3COO)2 (18.7% inhibition at 1 mM); Stenotrophomonas maltophilia [Isono 1989a]

KM:
- 0.044 mM for Inosine; Stenotrophomonas maltophilia [Isono 1989a]

Specific activity:
- 15.3 µmol/min/mg; Stenotrophomonas maltophilia [Isono 1989b]

Source tissue:
- cell culture; Stenotrophomonas maltophilia [Hoshino 1989, Isono 1989a, Isono 1989b, Isono 1989c]

Subunits:
- heterotetramer (alpha,beta,gamma,delta 1 * 76000 + 1 * 33000 + 1 * 18000 + 1 * 14000, SDS-PAGE, subunits beta and delta appear to be linked together by disulfide bonds); Stenotrophomonas maltophilia [Isono 1989a]

Molecular weight:
- 130000 Da (gel filtration); Stenotrophomonas maltophilia [Isono 1989a]
- 14000 Da (alpha,beta,gamma,delta 1 * 76000 + 1 * 33000 + 1 * 18000 + 1 * 14000, SDS-PAGE, subunits beta and delta appear to be linked together by disulfide bonds); Stenotrophomonas maltophilia [Isono 1989a]
- 18000 Da (alpha,beta,gamma,delta 1 * 76000 + 1 * 33000 + 1 * 18000 + 1 * 14000, SDS-PAGE, subunits beta and delta appear to be linked together by disulfide bonds); Stenotrophomonas maltophilia [Isono 1989a]
- 33000 Da (alpha,beta,gamma,delta 1 * 76000 + 1 * 33000 + 1 * 18000 + 1 * 14000, SDS-PAGE, subunits beta and delta appear to be linked together by disulfide bonds); Stenotrophomonas maltophilia [Isono 1989a]
- 76000 Da (alpha,beta,gamma,delta 1 * 76000 + 1 * 33000 + 1 * 18000 + 1 * 14000, SDS-PAGE, subunits beta and delta appear to be linked together by disulfide bonds); Stenotrophomonas maltophilia [Isono 1989a]

pH optimum:
- 5-6; Stenotrophomonas maltophilia [Hoshino 1989, Isono 1989a]

pH stability:
- 5-6 (stable for 1 h at 37°C); Stenotrophomonas maltophilia [Isono 1989a]
- 5-6.5 (crude enzyme, stable within); Stenotrophomonas maltophilia [Hoshino 1989]

Thermal stability:
- 60 °C (stable below, complete loss of activity at 75°C); Stenotrophomonas maltophilia [Isono 1989a]

Purification:
- to homogeneity, chromatography techniques; Stenotrophomonas maltophilia [Isono 1989a, Isono 1989b, Isono 1989c]

References:
[Hoshino 1989] Hoshino, M.; Isono, Y.; Sudo, T. Production of a new enzyme, nucleoside oxidase, by Pseudomonas maltophilia LB-86 (1989), Agric. Biol. Chem., 53, 399-403.
[Isono 1989a] Isono, Y.; Sudo, T.; Hoshino, M. Properties of a new enzyme, nucleoside oxidase, from Pseudomonas maltophilia LB-86 (1989), Agric. Biol. Chem., 53, 1671-1677.
[Isono 1989b] Isono, Y.; Sudo, T.; Hoshino, M. Purification and reaction of a new enzyme, nucleoside oxidase (1989), Agric. Biol. Chem., 53, 1663-1669.
[Isono 1989c] Isono, Y.; Hoshino, M. Laccase-like activity of nucleoside oxidase in the presence of nucleosides (1989), Agric. Biol. Chem., 53, 2197-2203.